Pathway figure: Human mesenchymal stem cells promote tumor growth via MAPK pathway and metastasis by epithelial mesenchymal transition and integrin A5 in hepatocellular carcinoma
Paper: Human mesenchymal stem cells promote tumor growth via MAPK pathway and metastasis by epithelial mesenchymal transition and integrin α5 in hepatocellular carcinoma. Jiang Chen, et al. Cell Death Dis. 2019 Jun;10(6):425. PMC6541606, F7
Automatic matches of the figure's words to Homo sapiens gene names (unchecked): IL6, TNF, ITGA5
Automatic matches of the figure's words to Mus musculus gene names (unchecked): Il6, Tnf, Itga5

Caption: hMSCs promote tumor growth via MAPK signaling pathway and metastasis by EMT in HCC. Importantly, hMSCs induced NK cell–suppression and TNF-α, IL-6 upregulation may play an important role in tumor growth and metastasis. In addition, hMSCs promote the migration and invasion in HCC cells though targeting ITGA5
